A KEGG ortholog group

[Functional classification]
  KEGG Orthology (KO) > Brite Hierarchies > Protein families: genetic information processing > Transcription factors
  Transcription factors > Prokaryotic type > Helix-turn-helix > Other families

This ortholog is HTH-type transcriptional regulator, repressor for puuD.
KEGG ortholog K14056
Symbol: puuR

[Genes in model organisms]
  Escherichia coli K-12 MG1655: puuR

[Cross-references]
  COG: COG1396

[References]
  Kurihara S et al. A novel putrescine utilization pathway involves gamma-glutamylated intermediates of Escherichia coli K-12. J Biol Chem 280:4602-8 (2005) doi:10.1074/jbc.M411114200
